Pathway figure: The cross talk between gut microbiota and FGF21 via the FGF21 signaling pathway in mediating thermogenesis in pikas fed a LP diet
Paper: Deoxycholic acid derived from the gut microbiota involved in the regulation of adaptive thermogenesis in response to dietary protein restriction in plateau pika. Fuyu Shi, et al. Microbiome. 2026;14(NA). PMC12817441, F6
Possible Homo sapiens genes, matched automatically to the figure's text: FGF21, UCP1, CIDEA

Caption: Model for the cross talk between gut microbiota and FGF21 via the FGF21 signaling pathway in mediating thermogenesis in pikas fed a LP diet. Upward/downward arrows denote an increase/decrease in hormone levels or gene expression in the LP or LP-FMT group as compared with the HP or HP-FMT and LPY or LPY-FMT groups
